Butanoate metabolism in an organism that the file does not name
Subsystem of OptFlux repository model iCyn731, a genome-scale metabolic model of an organism that the file does not name. It holds 3 reactions and 2 genes.
The model file names no subsystems; reactions are grouped by the subsystem or pathway that their identifiers have in BiGG, VMH, KEGG or MetaCyc, so a group may be only a fragment of its pathway.

1. butyraldehyde:NAD+ oxidoreductase (CoA-acetylating), EC 1.2.1.10
   NAD + CoA + Butanal ⇌ NADH + H+ + Butyryl-CoA  (cytosol)
   Genes: Cyan7425_4050

2. rxn02527, EC 1.1.1.-
   NADH + H+ + Butanal ⇌ NAD + n-Butanol  (cytosol)
   Genes: Cyan7425_3850

3. rxn02528, EC 1.1.1.-
   H+ + NADPH + Butanal ⇌ NADP + n-Butanol  (cytosol)
   Genes: Cyan7425_3850

Genes: Cyan7425_4050, Cyan7425_3850